Organism: Homo sapiens
Source: HGNC, functional category of intercellular communication
Parent category: ligand

Members (4):
- LGI1, LGI2, LGI3, LGI4

Category: leucine rich glioma inactivated